Organism: Pelodictyon phaeoclathratiforme (strain DSM 5477 / BU-1)

Member: Lipoprotein signal peptidase, gene lspA (Ppha_2067), UniProt B4SD15, EC 3.4.23.36
  Release of signal peptides from bacterial membrane prolipoproteins. Hydrolyzes -Xaa-Yaa-Zaa-|-(S,diacylglyceryl)Cys-, in which Xaa is hydrophobic (preferably Leu), and Yaa (Ala or Ser) and Zaa (Gly or Ala) have small, neutral side chains.
  Location: Cell inner membrane; Multi-pass membrane protein
  Evidence for the pathway: by sequence model

Pathway: lipoprotein biosynthesis (signal peptide cleavage) (protein modification) in Pelodictyon phaeoclathratiforme (strain DSM 5477 / BU-1).
